Modulator
Bos taurus, CORUM

The modulator has no direct effect on the activity of the proteasome, but enhances PA700 activation of the proteasome by up to 8-fold. This activation is associated with the formation of a proteasome/PA700-containing complex that is significantly larger than that formed in its absence. Two of its proteins, p50 and p42, were also identified as components of PA700.

Synonyms: PA700-dependent proteasome activator
Functions: proteasome-mediated ubiquitin-dependent protein catabolic process; ubiquitin-dependent protein catabolic process; ATP binding; regulation of binding; protein binding; peptidase activator activity
Purification: molecular sieving; ion exchange chromatography
Reference: PMID 8621709

Subunits (3):
- PSMC3 (proteasome 26S subunit, ATPase 3): PSMC3 protein
- PSMC6 (proteasome 26S subunit, ATPase 6): 26S protease regulatory subunit 10B
- PSMD9 (proteasome 26S subunit, non-ATPase 9): 26S proteasome non-ATPase regulatory subunit 9
